DVU0151 regulon
Desulfovibrio piger ATCC 29098, RegPrecise 3

Biological process: Metabolite transport
Regulator family: Fis
Regulator locus tag: DESPIG_02989
Regulog: DVU0151 - Desulfovibrionales
Regulator type: Transcription factor
Size: 3 genes in 1 operons
Method: comparative genomics reconstruction; positions are relative to the first gene's start codon

Regulated operons:
- DESPIG_02990-DESPIG_02991-DESPIG_02992. Site: GTTTGCGCAAGCGG at -170 (score 4.4). Genes: DESPIG_02990: hypothetical membrane protein; DESPIG_02991: TSUP family transmembrane protein; DESPIG_02992: lipoprotein, putative.
